Organisms with evidence: Burkholderia cepacia, Acinetobacter
Source: MetaCyc

Reactions in order:
1. anthranilate + oxygen + NAD(P)H + 3 H+ => catechol + CO2 + ammonium + NAD(P)+ (EC 1.14.12.1)
   enzyme: anthranilate dioxygenase [Burkholderia cepacia], encoded by andAa (Q84BZ0) + andAb (Q84BZ1) + andAd (Q84BZ2) + andAc (Q84BZ3); cofactors: a Rieske [2Fe-2S] iron-sulfur cluster
   enzyme: anthranilate dioxygenase [Acinetobacter], encoded by antB (ACIAD2670) + antA (ACIAD2669) + antC (ACIAD2671); cofactors: FAD, Fe2+, an iron-sulfur cluster
   enzyme: anthranilate dioxygenase, gene not recorded

Genes (7): andAa, andAb, andAd, andAc, antB, antA, antC

This is the pathway anthranilate degradation I (aerobic)

Identifier: PWY-6079
Synonyms: anthranilate degradation I (aerobic),2-aminobenzoate degradation (aerobic)
Pathway class: 2-Aminobenzoate Degradation
Expected taxonomic range: Bacteria
